Agmatine biosynthesis in Salmonella agona (strain SL483)

Class: Amine and polyamine biosynthesis

Sub-pathway: agmatine from L-arginine
Step 1 of 1: Biosynthetic arginine decarboxylase, gene speA (SeAg_B3249), UniProt B5F5L1, EC 4.1.1.19
  L-arginine + H(+) = agmatine + CO2 [RHEA:17641]
  Cofactors: Mg(2+), pyridoxal 5'-phosphate
  Function: Catalyzes the biosynthesis of agmatine from arginine.
  Evidence for the pathway: by sequence model
